Organism: Mus musculus
Source: UbiBrowser, known E3 ligase substrates

Substrates (13):
- Becn1 (beclin 1, autophagy related): PMID 34428336
- Ccne1 (cyclin E1): PMID 22199232
- Cdkn1a (cyclin dependent kinase inhibitor 1A): PMID 22199232
- Cdkn1b (cyclin dependent kinase inhibitor 1B): PMID 22199232
- Cdkn1c (cyclin dependent kinase inhibitor 1C): PMID 22199232
- Ctnnb1 (catenin beta 1): PMID 22199232
- Fgd1 (FYVE, RhoGEF and PH domain containing 1): PMID 22199232
- Foxo1 (forkhead box O1): PMID 22199232
- Myc (Myc proto-oncogene, bHLH transcription factor): PMID 22199232
- Nfkbia (nuclear factor of kappa light polypeptide gene enhancer in B cells inhibitor, alpha): PMID 22199232
- Nfkbib (nuclear factor of kappa light polypeptide gene enhancer in B cells inhibitor, beta): PMID 22199232
- Nfkbie (nuclear factor of kappa light polypeptide gene enhancer in B cells inhibitor, epsilon): PMID 22199232
- Usp18 (ubiquitin specific peptidase 18): PMID 22199232

E3 family: F-box
E3 ubiquitin ligase: Skp2 (S-phase kinase-associated protein 2)
